Compound: Phendimetrazine
KEGG compound C07904

[Properties]
* Formula: C12H17NO
* Exact mass: 191.1310
* Mol weight: 191.27

[Comment]
* Same as: D08347

[Cross-references]
* CAS: 634-03-7
* PubChem: 10106
* NIKKAJI: J6.905A
